Biosynthesis of modified MalA1(1a), modified MalA1(1b), modified MalA1 (1c), modified MalA2 (2a) and 1 more in Microcystis aeruginosa NIES-88

Organism: Microcystis aeruginosa NIES-88 (NCBI taxon 449441)
Biosynthetic class: ribosomal, RiPP (RiPP type Lanthipeptide; precursor peptide malA1, core RRRCNLNTRLTVCIIVSRNCWVATC; precursor peptide malA2, core RRGCNNTIIICRITYTRE)
Locus: NZ_AP024565, positions 2283276-2291032. Evidence linking the locus to the compound: Heterologous expression [doi:10.1021/acs.orglett.2c00573]
Annotation: completeness unknown, quality medium, entry retired (validation failed).

Compounds
- modified MalA1(1a): class Macrocyclic; structure evidence: MS/MS [doi:10.1021/acs.orglett.2c00573]
- modified MalA1(1b): class Macrocyclic; structure evidence: MS/MS [doi:10.1021/acs.orglett.2c00573]
- modified MalA1 (1c): class Linear; structure evidence: MS/MS [doi:10.1021/acs.orglett.2c00573]
- modified MalA2 (2a): class Macrocyclic; structure evidence: MS/MS [doi:10.1021/acs.orglett.2c00573]
- modified MalA2(2b): class Macrocyclic; structure evidence: MS/MS [doi:10.1021/acs.orglett.2c00573]

Enzyme order: MalA1/MalA2/MalM => modified MalA1/MalA2 [doi:10.1021/acs.orglett.2c00573]

Annotated genes
- malA1 (WP_061432523.1): precursor 1
- malA2 (WP_061432524.1): precursor 2
- malNAT (WP_072319805.1): GNAT family N-acetyltransferase
- malM (WP_061432525.1): type 2 lanthipeptide synthetase LanM family protein
- malT (WP_081106820.1): TolC family transporter
- malA1: precursor
- malA2: precursor

References: doi:10.1021/acs.orglett.2c00573